# Peroxisome proliferator-activated receptor (PPAR) agonists
KEGG reference pathway map07222
Class: Pathway map

## Compounds
AL-294 (C17302)
AL-321 (C17303)

## References
Yamakawa K. et al. [Medicinal Chemistry (5th ed)] (In Japanase) Kodansha Scientific
